Organism: Homo sapiens
Source: miRTarBase
Content: experimentally tested microRNA to target interactions; genes are those of the organism named

Weak evidence from HITS-CLIP, PMID 19536157 (5):
ABL2 ZCCHC14 TNS1 GADD45GIP1 JPH1

Weak evidence from HITS-CLIP, PMID 23313552 (2):
ADNP2, MIDN

Weak evidence from HITS-CLIP, PMID 23824327 (5):
SOCS7, CYLD, NEK9, ZNF277, NFAM1

Weak evidence from HITS-CLIP, PMID 28735896 (1):
- SLIT1 (slit guidance ligand 1)

Weak evidence from PAR-CLIP, PMID 20371350 (1):
SCML2

Weak evidence from PAR-CLIP, PMID 21572407 (2):
SPRYD4, EIF1AX

Weak evidence from PAR-CLIP, PMID 22012620 (2):
FANCA, PHC1

Weak evidence from PAR-CLIP, PMID 22100165 (5):
VNN1, FEM1C, ELP2, ANXA11, CSKMT

Weak evidence from PAR-CLIP, PMID 23446348 (2):
- STRIP2 (striatin interacting protein 2)
- KLHL15 (kelch like family member 15)

Weak evidence from PAR-CLIP, PMID 23592263 (15):
ACSF2, CLSTN1, NOLC1, CASKIN1, LRRC20, CYP2W1, DPM2, VPS72, ZNF275, RAB40C, ZNF99, NDUFA2, CD207, FLCN, KSR2

Weak evidence from PAR-CLIP, PMID 24398324 (1):
- CDC50B (cell division cycle 50 P4-ATPase accessory subunit B)

Weak evidence from PAR-CLIP, PMID 26701625 (12):
CFL1, ESYT1, FOSL1, HDAC5, IFFO2, KLF16, MDFI, N4BP1, PPP1R9B, PRR14L, U2AF2, ZC3H4

Weak evidence from PAR-CLIP, PMID 27292025 (5):
ANKFY1 NPC1L1 RPL23A ACVRL1 RPL41

microRNA: hsa-miR-4751
